MNXR195399: undecaprenyl-diphosphate phosphohydrolase

Reaction: di-trans,octa-cis-undecaprenyl diphosphate (MNXM1364683) + H2O (WATER) = all-trans-undecaprenyl phosphate (MNXM1371451) + H(+) (MNXM1) + phosphate (MNXM9)
Mass and charge balanced.
Compounds:
- di-trans,octa-cis-undecaprenyl diphosphate (MNXM1364683; chebi:58405), C55H89O7P2, charge -3, SMILES CC(C)=CCC/C(C)=C/CC/C(C)=C/CC/C(C)=C\CC/C(C)=C\CC/C(C)=C\CC/C(C)=C\CC/C(C)=C\CC/C(C)=C\CC/C(C)=C\CC/C(C)=C\COP(=O)([O-])OP(=O)([O-])[O-]
- H2O (WATER; mnx:WATER), H2O, charge 0, SMILES [H]O[H]
- all-trans-undecaprenyl phosphate (MNXM1371451; chebi:57654), C55H89O4P, charge -2, SMILES CC(C)=CCC/C(C)=C/CC/C(C)=C/CC/C(C)=C/CC/C(C)=C/CC/C(C)=C/CC/C(C)=C/CC/C(C)=C/CC/C(C)=C/CC/C(C)=C/CC/C(C)=C/COP(=O)([O-])[O-]
- H(+) (MNXM1; mnx:PROTON), H, charge 1, SMILES [H+]
- phosphate (MNXM9; chebi:43474), HO4P, charge -2, SMILES [H]OP(=O)([O-])[O-]
EC numbers: 3.6.1.27 (undecaprenyl-diphosphate phosphatase)

The same reaction in each source database:
- ModelSEED rxn03901 (undecaprenyl-diphosphate phosphohydrolase; C55-isoprenyl diphosphatase; C55-isoprenyl pyrophosphatase; R05627; Undecaprenyl-diphosphate phosphohydrolase; isoprenyl pyrophosphatase; undecaprenyl-diphosphatase): H2O + Bactoprenyl diphosphate = Phosphate + 2 H+ + Undecaprenylphosphate
